Glycan Biosynthesis

ModelSEED biochemistry holds 316 reactions in this class.

Broader classes: Glycan Pathways; Carbohydrate Biosynthesis

Narrower classes: Alginate Biosynthesis; Glycogen and Starch Biosynthesis; Glycosaminoglycan Biosynthesis; Polysaccharide Biosynthesis; Protein Glycosylation

Pathways whose reactions all fall in this class (52):
- α-dystroglycan glycosylation (8 reactions)
- 1,3-β-D-glucan biosynthesis (2 reactions)
- ABH and Lewis epitopes biosynthesis from type 1 precursor disaccharide (11 reactions)
- ABH and Lewis epitopes biosynthesis from type 2 precursor disaccharide (14 reactions)
- acetan biosynthesis (14 reactions)
- alginate biosynthesis I (algal) (5 reactions)
- alginate biosynthesis II (bacterial) (9 reactions)
- biosynthesis of Lewis epitopes (H. pylori) (13 reactions)
- carrageenan biosynthesis (2 reactions)
- cellulose biosynthesis (2 reactions)
- chitin biosynthesis (16 reactions)
- chondroitin biosynthesis (5 reactions)
- chondroitin sulfate biosynthesis (17 reactions)
- chondroitin sulfate biosynthesis (late stages) (5 reactions)
- complex N-linked glycan biosynthesis (plants) (15 reactions)
- complex N-linked glycan biosynthesis (vertebrates) (17 reactions)
- D-sorbitol biosynthesis I (3 reactions)
- dermatan sulfate biosynthesis (17 reactions)
- dermatan sulfate biosynthesis (late stages) (4 reactions)
- fructan biosynthesis (8 reactions)
- glycogen biosynthesis I (from ADP-D-Glucose) (5 reactions)
- glycogen biosynthesis II (from UDP-D-Glucose) (7 reactions)
- glycogen biosynthesis III (from α-maltose 1-phosphate) (10 reactions)
- glycosaminoglycan-protein linkage region biosynthesis (8 reactions)
- heparan sulfate biosynthesis (22 reactions)
- heparan sulfate biosynthesis (late stages) (14 reactions)
- homogalacturonan biosynthesis (3 reactions)
- i antigen and I antigen biosynthesis (8 reactions)
- Lipid A-core biosynthesis (E. coli K-12) (16 reactions)
- mucin core 1 and core 2 O-glycosylation (10 reactions)
- mucin core 3 and core 4 O-glycosylation (4 reactions)
- Primary Cell Wall (6 reactions)
- protein N-glycosylation (bacterial) (11 reactions)
- protein N-glycosylation (Haloferax volcanii) (11 reactions)
- protein N-glycosylation (Methanococcus voltae) (5 reactions)
- protein N-glycosylation initial phase (eukaryotic) (22 reactions)
- protein N-glycosylation processing phase (plants and animals) (22 reactions)
- protein N-glycosylation processing phase (yeast) (5 reactions)
- protein O-[N-acetyl]-glucosylation (2 reactions)
- protein O-glycosylation (Neisseria) (10 reactions)
- protein O-mannosylation I (yeast) (8 reactions)
- protein O-mannosylation II (mammals, core M1 and core M2) (6 reactions)
- protein O-mannosylation III (mammals, core M3) (6 reactions)
- starch biosynthesis (13 reactions)
- terminal O-glycans residues modification (via type 2 precursor disaccharide) (13 reactions)
- trehalose biosynthesis II (3 reactions)
- trehalose biosynthesis IV (1 reactions)
- trehalose degradation II (cytosolic) (3 reactions)
- UDP-N-acetyl-D-glucosamine biosynthesis II (12 reactions)
- xanthan biosynthesis (12 reactions)
- xylogalacturonan biosynthesis (1 reactions)
- xyloglucan biosynthesis (10 reactions)